Compound: Azinphos-methyl
KEGG compound C11018
Also called: Azinphos methyl

[Properties]
- Formula: C10H12N3O3PS2
- Exact mass: 317.0058
- Mol weight: 317.33

[Classification]
- Pesticides > Pesticides > Insecticides > Organophosphorus insecticides

[Cross-references]
- CAS: 86-50-0
- PubChem: 13201
- NIKKAJI: J4.261G
